Lanosterol biosynthesis in Saccharomyces cerevisiae (strain ATCC 204508 / S288c) (Baker's yeast)

Class: Terpene metabolism

Sub-pathway: lanosterol from farnesyl diphosphate
Step 1 of 3: Squalene synthase ERG9, gene ERG9 (YHR190W), UniProt P29704, EC 2.5.1.21
  2 (2E,6E)-farnesyl diphosphate + NADPH + H(+) => squalene + 2 diphosphate + NADP(+) [RHEA:32295] PMID:1807826, PMID:8323279
  2 (2E,6E)-farnesyl diphosphate + NADH + H(+) => squalene + 2 diphosphate + NAD(+) [RHEA:32299] PMID:1807826, PMID:8323279
  Cofactors: Mg(2+)
  Location: Endoplasmic reticulum membrane; Single-pass membrane protein. Microsome
  Evidence for the pathway: experimental (PMID:1807826, PMID:2068081, PMID:8323279)
Step 2 of 3: Squalene epoxidase ERG1, gene ERG1 (YGR175C), UniProt P32476, EC 1.14.14.17
  squalene + reduced [NADPH--hemoprotein reductase] + O2 = (S)-2,3-epoxysqualene + oxidized [NADPH--hemoprotein reductase] + H2O + H(+) [RHEA:25282] PMID:1743514, PMID:8358382, PMID:9450962
  Cofactors: FAD
  Regulation: Inhibited by the allylamine antimycotic drugs.
  Location: Microsome membrane; Multi-pass membrane protein. Endoplasmic reticulum membrane; Multi-pass membrane protein. Lipid droplet
  Evidence for the pathway: experimental (PMID:1743514, PMID:8358382, PMID:9450962)
Step 3 of 3: Lanosterol synthase ERG7, gene ERG7 (YHR072W), UniProt P38604, EC 5.4.99.7
  (S)-2,3-epoxysqualene => lanosterol [RHEA:14621] PMID:12842197, PMID:1731628
  Regulation: Catalytic activity requires the presence of ERG27.
  Location: Lipid droplet. Endoplasmic reticulum membrane; Peripheral membrane protein
  Function: Lanosterol synthase; part of the third module of ergosterol biosynthesis pathway that includes the late steps of the pathway (PubMed:12842197, PubMed:16235265, PubMed:1731628). ERG7 catalyzes the cyclization of (S)-2,3 oxidosqualene to lanosterol, a reaction that forms the sterol core (PubMed:12842197, PubMed:1731628). The third module or late pathway involves the ergosterol synthesis itself through consecutive reactions that mainly occur in the endoplasmic reticulum (ER) membrane. Firstly, the squalene synthase ERG9 catalyzes the condensation of 2 farnesyl pyrophosphate moieties to form squalene, which is the precursor of all steroids. Squalene synthase is crucial for balancing the incorporation of farnesyl diphosphate (FPP) into sterol and nonsterol isoprene synthesis. Secondly, the squalene epoxidase ERG1 catalyzes the stereospecific oxidation of squalene to (S)-2,3-epoxysqualene, which is considered to be a rate-limiting enzyme in steroid biosynthesis. Then, the lanosterol synthase ERG7 catalyzes the cyclization of (S)-2,3 oxidosqualene to lanosterol, a reaction that forms the sterol core. In the next steps, lanosterol is transformed to zymosterol through a complex process involving various demethylation, reduction and desaturation reactions. The lanosterol 14-alpha-demethylase ERG11 (also known as CYP51) catalyzes C14-demethylation of lanosterol to produce 4,4'-dimethyl cholesta-8,14,24-triene-3-beta-ol, which is critical for ergosterol biosynthesis. The C-14 reductase ERG24 reduces the C14=C15 double bond of 4,4-dimethyl-cholesta-8,14,24-trienol to produce 4,4-dimethyl-cholesta-8,24-dienol. 4,4-dimethyl-cholesta-8,24-dienol is substrate of the C-4 demethylation complex ERG25-ERG26-ERG27 in which ERG25 catalyzes the three-step monooxygenation required for the demethylation of 4,4-dimethyl and 4alpha-methylsterols, ERG26 catalyzes the oxidative decarboxylation that results in a reduction of the 3-beta-hydroxy group at the C-3 carbon to an oxo group, and ERG27 is responsible for the reduction of the keto group on the C-3. ERG28 has a role as a scaffold to help anchor ERG25, ERG26 and ERG27 to the endoplasmic reticulum and ERG29 regulates the activity of the iron-containing C4-methylsterol oxidase ERG25. Then, the sterol 24-C-methyltransferase ERG6 catalyzes the methyl transfer from S-adenosyl-methionine to the C-24 of zymosterol to form fecosterol. The C-8 sterol isomerase ERG2 catalyzes the reaction which results in unsaturation at C-7 in the B ring of sterols and thus converts fecosterol to episterol. The sterol-C5-desaturase ERG3 then catalyzes the introduction of a C-5 double bond in the B ring to produce 5-dehydroepisterol. The C-22 sterol desaturase ERG5 further converts 5-dehydroepisterol into ergosta-5,7,22,24(28)-tetraen-3beta-ol by forming the C-22(23) double bond in the sterol side chain. Finally, ergosta-5,7,22,24(28)-tetraen-3beta-ol is substrate of the C-24(28) sterol reductase ERG4 to produce ergosterol (PubMed:32679672).
  Evidence for the pathway: experimental (PMID:12842197, PMID:1731628)
